Regulator: PTPA
Type: protein
Organism: Homo sapiens
Identifier: Q15257
Protein name: Serine/threonine-protein phosphatase 2A activator

Targets:
- PTPA down-regulates AKT (protein family) by dephosphorylation at Ser473. PMID 21159657
- PTPA down-regulates AKT1 by dephosphorylation at Ser473. PMID 21159657